Organism: Staphylococcus haemolyticus (strain JCSC1435)

Sub-pathway: L-threonine from L-aspartate
Step 4 of 5: Homoserine kinase, gene thrB (SH1577), UniProt Q4L639, EC 2.7.1.39
  L-homoserine + ATP = O-phospho-L-homoserine + ADP + H(+) [RHEA:13985]
  Location: Cytoplasm
  Function: Catalyzes the ATP-dependent phosphorylation of L-homoserine to L-homoserine phosphate.
  Evidence for the pathway: by sequence model

Pathway: L-threonine biosynthesis (amino-acid biosynthesis) in Staphylococcus haemolyticus (strain JCSC1435).
